MNXR160308: Phosphate acyltransferase

Reaction: 500 Average acyl ACP molecule (MNXM1092498) + 57 phosphate (MNXM9) = 500 Average acetyl-PO4- molecule (MNXM1092521) + 57 acyl carrier protein
Not balanced or not checked.

The same reaction in each source database:
- BiGG PAT (Phosphate acyltransferase): 0.114 Acyl carrier protein + Average acetyl-PO4- molecule = 0.114 Phosphate + Average acyl ACP molecule
